Pathway: anthocyanin biosynthesis
Organism: Medicago sativa (Alfalfa)

Class: Pigment biosynthesis

Member: Dihydroflavonol 4-reductase, gene DFR1, UniProt P51109, EC 1.1.1.219, 1.1.1.234
  a (2R,3S,4S)-leucoanthocyanidin + NADP(+) = a (2R,3R)-dihydroflavonol + NADPH + H(+) [RHEA:54444]
  (2S)-flavan-4-ol + NADP(+) = (2S)-flavanone + NADPH + H(+) [RHEA:11228]
